Mechanistic Target of Rapamycin: The grand conducTOR of metabolism and aging
The mechanistic Target of Rapamycin: The grand conducTOR of metabolism and aging. Brian K. Kennedy, et al. Cell Metab. ;23(6):990-1003. PMC4910876, Figure 2

Regulation of metabolic processes downstream of mTORC2, with major known substrates and metabolic processes highlighted. Protein kinases, including mTORC2, are boxed in red. The core proteins of mTORC2 – mTOR, Rictor, mLST8, mSin1, and Protor – are depicted as interacting directly with the mTOR kinase, whereas proteins with nutrient sensitive or transient interactions with the mTORC2 core – DEPTOR, IKK, Sestrin3, Tel2/Tti1, and Xpln – are depicted in a separate, adjacent box. The TSC complex – in particular, TSC2 - interacts with and regulates mTORC2 (), but it is not clear how or if this interaction is regulated. Dashed Box: Insulin stimulates mTORC1 through the AKT-mediated phosphorylation of specific sites on TSC2 and PRAS40 (; ), but the requirement for mTORC2 in the insulin-mediated activation of mTORC1 remains unclear. Extracellular signals in addition to insulin, IGF-1, and leptin that regulate PI3K or PIP3 may also regulate mTORC2 activity, but these are not depicted here.

Automatic matches of the figure's words to Homo sapiens gene names (unchecked): IGF1, INSR, DEPTOR, TSC2, JAK2, MST1, IRS1, IRS2, PDK1, OSR1
